# ZNF268
Type: protein
Organism: Homo sapiens
Identifier: Q14587
Protein name: Zinc finger protein 268

Curated causal relations that act on it:
1. GATA1 (Erythroid transcription factor) represses the expression of ZNF268 by transcriptional regulation (indirect).
  Evidence (PMID 22235304; Homo sapiens, leukemia cell): Here we found that gata-1, a master regulator of erythropoiesis, repressed the promoter activity and transcription of znf268